Schematic representation ofEBP-Gdconjugates and MRI imaging in tumor models
EGFR-targeted gadolinium contrast agents for enhanced molecular magnetic resonance imaging of tumors. Mengyao Chen, et al. J Biol Chem. 2026 Jan;302(1). PMC12810539, F6

Schematic representation ofEBP-Gdconjugates and MRI imaging in tumor models. The figure illustrates the synthesis and application of EBP-Gd-DO3A and EBP-(Gd-DO3A)3 conjugates for targeted imaging of EGFR-overexpressing tumors. On the left, the chemical synthesis pathway of EBP-Gd-DO3A and EBP-(Gd-DO3A)3 is shown, with EBP conjugated to Gd. The middle section depicts the targeting mechanism, where the EBP conjugates specifically bind to the EGFR on the cell surface, facilitating internalization. On the right, in vivo imaging results are shown, where mice bearing EGFR-overexpressing tumors were injected with either Gadovist or EBP-Gd conjugates. MRI images of the tumors are shown, demonstrating enhanced contrast in the EGFR-overexpressing tumors with EBP-Gd-DO3A compared to the non-targeted Gadovist

Possible Homo sapiens genes, matched automatically to the figure's text: EBP, AN, EGFR
